Target: SEZ6
Organism: Homo sapiens
Identifier: Q53EL9
Protein name: Seizure protein 6 homolog

Regulation collected from pathway and interaction resources:
1. TNK2 (Activated CDC42 kinase 1) acts on SEZ6 [HPRD, PhosphoPoint, SPIKE; PMID 16169070]
2. E2F4 (Transcription factor E2F4) regulates transcription of SEZ6 [HTRIdb; PMID 17531812]
3. FOXP3 (Forkhead box protein P3) regulates transcription of SEZ6 [HTRIdb; PMID 20554955]

Intercellular roles and location: cell surface, intracellular, plasma membrane, plasma membrane transmembrane, transmembrane, transmembrane predicted